Urea degradation in Brucella abortus (strain 2308)

Class: Nitrogen metabolism

Sub-pathway: CO(2) and NH(3) from urea (urease route)
Step 1 of 1: Urease subunit gamma 1, gene ureA1 (BAB1_0298), UniProt Q2YPD7, EC 3.5.1.5
  urea + 2 H2O + H(+) = hydrogencarbonate + 2 NH4(+) [RHEA:20557]
  Location: Cytoplasm
  Evidence for the pathway: by sequence model
Step 1 of 1: Urease subunit gamma 2, gene ureA2 (BAB1_1376), UniProt Q2YQE0, EC 3.5.1.5
  urea + 2 H2O + H(+) = hydrogencarbonate + 2 NH4(+) [RHEA:20557]
  Location: Cytoplasm
  Function: Disrupting the ure2 operon has no effect on urease activity or pathogen survival in BALB/c mice when administered orally.
  Evidence for the pathway: by sequence model
Step 1 of 1: Urease subunit beta 1, gene ureB1 (BAB1_0299), UniProt Q2YPD6, EC 3.5.1.5
  urea + 2 H2O + H(+) = hydrogencarbonate + 2 NH4(+) [RHEA:20557]
  Location: Cytoplasm
  Evidence for the pathway: by sequence model
Step 1 of 1: Urease subunit beta 2, gene ureB2 (BAB1_1377), UniProt Q2YQD9, EC 3.5.1.5
  urea + 2 H2O + H(+) = hydrogencarbonate + 2 NH4(+) [RHEA:20557]
  Location: Cytoplasm
  Evidence for the pathway: by sequence model
Step 1 of 1: Urease subunit alpha 1, gene ureC1 (BAB1_0300), UniProt Q2YPD5, EC 3.5.1.5
  urea + 2 H2O + H(+) = hydrogencarbonate + 2 NH4(+) [RHEA:20557]
  Cofactors: Ni cation
  Location: Cytoplasm
  Function: May protect brucellae during their passage through the stomach. The major route of infection in human brucellosis is oral.
  Evidence for the pathway: by sequence model
Step 1 of 1: Urease subunit alpha 2, gene ureC2 (BAB1_1378), UniProt Q2YQD8, EC 3.5.1.5
  urea + 2 H2O + H(+) = hydrogencarbonate + 2 NH4(+) [RHEA:20557]
  Cofactors: Ni cation
  Location: Cytoplasm
  Function: Disrupting the ure2 operon has no effect on urease activity or pathogen survival in BALB/c mice when administered orally.
  Evidence for the pathway: by sequence model
